Organism: Homo sapiens
Source: CORUM
Purification: tandem affinity purification
Reference: PMID 14743216

Subunits (5):
- HSP90AB1 (heat shock protein 90 alpha family class B member 1): Heat shock protein HSP 90-beta
- CDC37 (cell division cycle 37, HSP90 cochaperone): Hsp90 co-chaperone Cdc37
- FKBP5 (FKBP prolyl isomerase 5): Peptidyl-prolyl cis-trans isomerase FKBP5
- NFKBIB (NFKB inhibitor beta): NF-kappa-B inhibitor beta
- CHUK (component of inhibitor of nuclear factor kappa B kinase complex): Inhibitor of nuclear factor kappa-B kinase subunit alpha

Complex: TNF-alpha/NF-kappa B signaling complex 9
Functions: cytokine activity; canonical NF-kappaB signal transduction
